Organism: Mus musculus

Ligands in cell-cell communication lists:
- Slurp1 (Secreted Ly-6/uPAR-related protein 1): listed by OmniPath ligrecextra; PMID 29192197
- Slurp2 (Secreted Ly-6/uPAR domain-containing protein 2): listed by OmniPath ligrecextra

Receptor: D3Z2J9